Transcription factor: Irf5 (interferon regulatory factor 5)
Species: Mus musculus
Database: TRRUST v2
Content: regulatory links found by sentence-based text mining and checked by hand

Activated targets (2):
- Prdm1 (PR domain containing 1, with ZNF domain): PMID 20176957, 22116829
- Ifi202b (interferon activated gene 202B): PMID 22116829
